Compound: Cyclokievitone
KEGG compound C10207

Properties
* Formula: C20H18O6
* Exact mass: 354.1103
* Mol weight: 354.35

Classification
* Lipids > PK  Polyketides > PK12 Flavonoids > PK1205 Isoflavonoids
* Phytochemical compounds > Flavonoids > Isoflavonoids > Isoflavanones

Cross-references
* CAS: 74175-82-9
* PubChem: 12393
* ChEBI: 4019
* LIPIDMAPS: LMPK12050493
* KNApSAcK: C00009558
* NIKKAJI: J2.771.887F
